Pathway figure: Summary of the pathway regulating bacteriocin production in S
Paper: Mutation of the Thiol-Disulfide Oxidoreductase SdbA Activates the CiaRH Two-Component System, Leading to Bacteriocin Expression Shutdown in Streptococcus gordonii. Lauren Davey, et al. J Bacteriol. 2016 Jan 15;198(2):321-331. PMC4751789, F6

Caption: Summary of the pathway regulating bacteriocin production in S. gordonii. Bacteriocin production in S. gordonii is regulated by the Com quorum-sensing system, which also controls genetic competence. The system is activated by extracellular competence-stimulating peptide (CSP), which is encoded by comC. When ComD, a histidine kinase located at the cell surface, binds to CSP, it becomes active to phosphorylate its cognate response regulator, ComE. ComE drives the expression of the comCDE operon in an autoregulatory loop, as well as the ComAB transporter required for CSP and bacteriocin secretion. In addition to ComE, the Com pathway requires two alternative sigma factors, ComR1 and ComR2, to activate expression of the genes required for genetic competence (comYABCD), as well as the sthA and sthB bacteriocins. Mutation of the disulfide oxidoreductase SdbA generates a signal that results in upregulation of the CiaRH two-component regulatory system. Activation of CiaRH somehow shuts down the Com system, leading to loss of bacteriocin production.
